EC 3.1.3.16: protein-serine/threonine phosphatase (BRENDA) (part 1 of 30)
Reaction: [a protein]-serine/threonine phosphate + H2O = [a protein]-serine/threonine + phosphate
Class: Hydrolases > Acting on ester bonds > Phosphoric-monoester hydrolases
Synonyms: More, PPT, PPT1, PSP, PSPase, type 1 protein phosphatase, glycogen synthase phosphatase, phosphopyruvate dehydrogenase phosphatase, protein phosphatase, protein D phosphatase, phosphospectrin phosphatase, casein phosphatase, Aspergillus awamori acid protein phosphatase, calcineurin, phosphatase 2A, phosphatase 2B, phosphatase II, phosphatase IB, phosphatase C-II, phosphatase I, phosphatase III, phosphatase IV, phosphatase H-II, HMG-CoA reductase phosphatase, 3-hydroxy 3-methylglutaryl CoenzymeA reductase phosphatase, BCKDH phosphatase, branched-chain alpha-keto acid dehydrogenase phosphatase, phosphatase SP, polycation modulated (PCM-) phosphatase, PP3, phosphatase lambda, PP-lambda, PP2Calpha phosphatase, PK-Pase, Stp1, PP1-arch2, PP7, PfPP2A, PfPP2B, dual specificity phosphatase, KAP, kinase associated phosphatase, WbPP, protein phosphatase 2A, PPN, Calcineurin A1, Calcineurin A2, CaM-kinase phosphatase, CaMKPase, DRES10, Fibroblast growth factor inducible protein 13, FIN13, Flap wing protein, Magnesium-dependent calcium inhibitable phosphatase, MCPP, Microtubule star protein, Phosphatase esp1, PP-1A, PP-1B, PP-1G, PP2A-alpha, PP2A-beta, PP2C, PP2C-alpha, PP2C-beta, PP2C-delta, PP2C-gamma, Pp4, PP5, PP6, PPEF, Protein phosphatase 1A, Protein phosphatase 1B, Protein phosphatase 1C, Protein phosphatase magnesium-dependent 1 delta, Protein phosphatase magnesium-dependent 1 gamma, Protein phosphatase with EF calcium-binding domain, Retinal degeneration C protein, Suppressor protein SDS21, PTP-1B, MTS, PPI, PrpC, PP-2A, myosin light chain phosphatase, protein phosphatase 1, PP1, phosphorylase phosphatase, PDP1, PDP2, PTEN, PP2B, PPP3, P11, PP2A, TbPP5, protein phosphatase 5, Pph22p, CePPEF, dual-specificity phosphatase hVH5, DSP hVH5, M3/6, LePP5, CAV VP2, PCaMPP, PP-1, PP-2B, PP-2C, PP2AI, PfPPJ, PfPP5, LAMBDAPP, protein phosphatase TI, PptIp, Ppp7calpha, PPEF1, Ppp7cbeta, PPEF2, Ppp1calpha, PP1alpha, Ppp1cbeta, PP1beta, PP1delta, Ppp1cgamma, PP1gamma, PP1cgamma, Ppp2calpha, PP2Aalpha, PP2Acalpha, Ppp2cbeta, PP2Abeta, PP2Acbeta, Ppp4c, PPX, Ppp6c, Ppp3calpha, PP2Balpha, CNAalpha, CALNA, Ppp3cbeta, PP2Bbeta, CNAbeta, CALNB, Ppp3cgamma, PP2Bgamma, CNAgamma, Ppp5c, PP2Calpha, PP2Cbeta, PP2Cgamma, PP2Cdelta, ILKAP, Wip1, POPX1, POPX2, CaMIIKPase, hFEM2, NERPP-2C, Fcp1, P10, P9, P8, P7, P6, P5, PP2AII, general phosphoprotein phosphatase, StpA, StP, NPP, protein serine/threonine phosphatase 2A, PP2C phosphatase, PPM1F, CaM kinase phosphatase, protein serine/threonine phosphatase 4, serine/threonine protein phosphatase 2A, protein serine/threonine phosphatase, PSTP, PP, serine/threonine protein phosphatase type1, serine/threonine protein phosphatase type2A, protein sewrine/threonine phosphatase, SynPPM3, SynPPP1, protein phosphatase 2C, PP2C epsilon, serine/threonine phosphatase, protein phosphatase-1, phosphatase PP4, protein phosphatase 4, serine/threonine protein phosphatase 2C, PrpZ, Ppp5, protein phosphatase 3, PPP3R-like protein, PPP3RL, calcineurin B-like protein, CBLP, CNBII, serine/threonine protein phosphatase-1, protein phosphatase 2Cdelta, wild-type p53-induced phosphatase, serine/threonine protein phosphatase 4, PP2CE, PP2C-epsilon, protein phosphatase 1L, protein phosphatase 1-like, protein phosphatase 2A regulatory subunit B56alpha, PP5 protein phosphatase, protein phosphatase T, PstP/Ppp, PstPpp, Ser/Thr protein phosphatase 5, serine/threonine protein phosphatase-5, PPP4, PRL-1, Ser/Thr phosphatase, phosphothreonine/serine-specific PP, serine/threonine protein phosphatase, PP1gamma1, protein phosphatase-2A, protein phosphatase 2Ckappa, PP2Ckappa, protein phosphatase 6, PP1cgamma1, Ser/Thr protein phosphatase, serine/threonine protein phosphatase 5, PP2Ac, Cpp1, PPE-1, threonine phosphatase, Ptc1p, protein phosphatase 1alpha, B56gamma-specific protein phosphatase 2A, B56gamma-PP2A, type 2A protein phosphatase, PP2A-B56gamma, DUSP5, dual-specificity phosphatase 5, PR55gamma, protein phosphatase 1gamma, serine-threonine protein phosphatase, PPP phosphatase, PPM1D, PP2CR, protein phosphatase-1c gamma2, BuA-induced protein phosphatase, protein phosphatase 2B, CNAa, PTP, PTPN12, dual-specificity phosphatase, MKP-5, MKP-1, DSP, VHR, PrpA, PA3346, protein phosphatase 2, PP2, B56beta, protein serine/threonine phosphatase 3p, Pph3p, Ydr075w, Pph21p, Psy4p, Psy2p, serine/threonine protein phosphatase-like protein, PTC8, protein phosphatase type 2C, class I cysteine-based dual-specificity phosphatase, DUSP26, dual specificity protein phosphatase 26, MKP-8, H3S10 phosphatase, CNA, PP1c, PAPP2C, phytochrome-associated protein phosphatase type 2C, PP4c, Widerborst, Wdb, PP2A-B, protein phosphatase 2A-B, PP2A-C, alpha4/PP2A-C, PP6R1, microtubule star, PP2ABAC, Cdc55p, Tpd3p, Pph21p/Pph22p, SCPL-1, small CTD phosphatase-like-1, SCPL-1a, SCPL-1b, Balpha, abi1, PS2;1 protein, protein phosphatase 7, PSI2, type-I phosphatase, type-II phosphatase, Pac-1, phosphatase of activated cells 1, phosphatase of regenerating liver, PTPCAAX1, MTMR5, SBF1, Set-binding factor 1, laforin, EPM2A, MMAC-1, TEP1, DUSP1, dual specificity protein phosphatase 1, DUSP6, dual specificity protein phosphatase 6, DUSP10, dual specificity protein phosphatase 10, protein phosphatase type 2A, PR65, PPP3CA, PPP2CA, serine/threonine protein phosphatase type 5, type 2C protein phosphatase, PP2Cepsilon, PP2Ceta, PP2Cm, PPM1D/Wip1, wound-induced protein 1, PPM family phosphatase, S/T phosphatase, serine/threonine (S/T) phosphatase, abscisic acid insensitive1, PGAM5, phosphoglycerate mutase 5, calcium-dependent protein phosphatase 2B, CaN, CaN A phosphatase, CN phosphatase, PPIalpha, Ca-calmodulin-dependent protein phosphatase, PPI1, protein-serine/threonine phosphatase, PP1-arch, Saci-PTP, Saci0545, Saci-PP2A, Saci0884, protein-serine phosphatase, phosphoprotein phosphatase, Py-PP1, SIPP1, PP2A Calpha, protein phosphatase 2A Calpha, PP1-3, serine-threonine phosphatase, PPP1, STPP, PPP1CC, PPP1CA, PPP1CB, PPP, serine/threonine protein phosphatase 1, Ppq1, serine/threonine-protein phosphatase 2A, PPG1, PP1-alpha, DhSIT4, DEHA2D13134g, Rv0018c, type-1 phosphatase, type-2A phosphatase, type-2B phosphatase, protein serine/threonine, eIF2alpha phosphatase, Sj-pp1c-1, PP!, Ser/Thr protein phosphatase type 1, PfPP1, PF3D7_1414400, Sj-pp1c-2, Sj-pp1c-3, phosphatase 2C-like Ser/Thr phosphatase, PphC, PP2C-like phosphatase, YegK, PPM phosphatase, IbPP2A1, SpoIIE, stage II sporulation protein E, BA-Stp1, PhpP, SP-STP, M6_Spy1382, protein phosphatase 2C-type, PppL, Pph1, MG_207, MG207, PPA2, PppA, serine/threonine-protein phosphatase 1, pphA, Prp1, IcfG, slr1860, All1758, PssZ, dual specificity protein phosphatase 3, DUSP, TK0241, SP-PTP, SPy_0039, SPy_0036, PPZ1, S/T-phosphatase, Tb927.6.640, TbALPH1, ApaH-like phosphatase, Alph
BRENDA pathways: degradation of aromatic, nitrogen containing compounds; serine metabolism
KEGG pathways: Aminobenzoate degradation; Biosynthesis of secondary metabolites; Glycine, serine and threonine metabolism; Methane metabolism; Microbial metabolism in diverse environments
MetaCyc pathways: L-serine biosynthesis I

Protein:
- Bos taurus, Mammalia, Meleagris gallopavo, Oryctolagus cuniculus, Homo sapiens, Sus scrofa, Gallus gallus, Rattus norvegicus, Artemia sp., Canis lupus familiaris, Cavia porcellus, Cyberlindnera jadinii, Saccharomyces cerevisiae, Drosophila melanogaster, Amylomyces rouxii, Lambdavirus lambda, Neurospora crassa, Hymenolepis diminuta, Hymenolepis microstoma, Dictyostelium discoideum, Yarrowia lipolytica, Pseudomonas aeruginosa, Arabidopsis thaliana, Zea mays, Xenopus laevis, Trypanosoma brucei, Mus musculus, Caenorhabditis elegans, chicken anemia virus, chicken anemia virus VP2, TTV-like mini virus, Physcomitrium patens, Plasmodium falciparum, Candida albicans, Cryptococcus neoformans, Schizosaccharomyces pombe, Mycobacterium tuberculosis, Trypanosoma brucei SM 427, Schizosaccharomyces pombe MI200, Saccharomyces boulardii (nom. inval.), Saccharomyces cerevisiae AY925, Saccharolobus solfataricus, Haloferax volcanii, Pyricularia oryzae, Pyricularia oryzae P131, Ebola virus sp., Enterococcus faecium, Enterococcus faecium D344S, Rattus norvegicus Sprague-Dawley, Streptococcus mutans, Streptococcus pneumoniae, Mycolicibacterium smegmatis [Nakai 1973, Ballou 1986, Lee 1985, Paris 1984, Klee 1985, Pallen 1985, Blumenthal 1985, Simonelli 1985, Takeda 1985, Hardesty 1985, Schlender 1985, Di Salvo 1985, Pato 1985, Hegardt 1986, Gergely 1986, Thoen 1986, Miyamoto 1986, Witters 1986, Thampy 1986, Mumby 1986, Pinna 1986, Mieskes 1986, Reed 1987, Damuni 1987a, Martin 1987]
- further papers [Holzer 1987, Kramer 1987, Stone 1987a, Stewart 1988, Cohen 1988, DeGuzman 1988, Usui 1988, Waelkens 1987a, Stone 1987b, Green 1987, Merat 1987, Waelkens 1987b, Mieskes 1987, Orgad 1987, Tung 1985, Kanayama 1985, Shenolikar 1984, Hardie 1984, Seigelchifer 1984, Tamura 1980a, Tamura 1980b, Mumby 1980, Imaoka 1978, Titanji 1977, Cohen 1978]
- further papers [Ingebritsen 1983a, Chernoff 1984, Begum 1991, Ingebritsen 1983b, Wollny 1984, Imaoka 1983, Damuni 1987b, King 1984, Li 1982, Ingebritsen 1983c, Honkanen 1991, Kamibayashi 1992, Zhou 1993, Barik 1993, Haddy 1994, Nishimura 1995, Szöör 1995, Yokoyama 1996, Marley 1996, Roberts 1997, Turowski 1997, Nagase 1997, Oh 1997, Sayed 1997, Hellstern 1997]
- further papers [Jolivet 1998, Mukhopadhyay 1999, Klumpp 1998, Huang 1998, Hanlon 1998, Kutuzov 1998, Das 1996, Barford 1994, Fan 1996, Szoor 2001, Zhao 2000, Janssens 2001, Myles 2001, Zhou 2003, Price 2000, White 2001, Awotunde 2000, Stubbs 2001, Jeong 2003, Tolstykh 2000, Swiatek 2000, Zabrocki 2002, Stevens 2003, Chaudhuri 2001, Pilecki 2000]
- further papers [Nakai 1974, Johnson 2000, Douglas 2001, Ramulu 2001, Peters 2002, Takezawa 2003, Hallaway 2000, Lindenthal 2002, Gentry 2002, Cheng 2001, Dong 2001, Kloeker 2003, Cohen 2004, Chinkers 2004, Hilioti 2004, Shankar 1995, Zeke 2005, Plummer 2005, Inostroza 2005, Gallego 2005, Yang 2005, Haneda 2004, Cohen 2005, Zhang 2005b, Hatori 2004]

References:
[Nakai 1973] Nakai, C.; Thomas, J.A. Substrate specificity of glycogen synthase phosphatase from bovine heart: action on phosphorylase a and histone (1973), Biochem. Biophys. Res. Commun., 52, 530-536.
[Ballou 1986] Ballou, L.M.; Fischer, E.H. Phosphoprotein phosphatases (1986), The Enzymes, 3rd Ed. (Boyer, P. D. , ed.), 17, 311-361.
[Lee 1985] Lee, E.Y.C.; Bai, G.; Deguzman, A.; Ganapathi, M.K.; Nemani, R.; Zheng, S.Y. Purification and properties of rabbit skeletal muscle protein phosphatases (1985), Adv. Protein Phosphatases, 1, 123-133.
[Paris 1984] Paris, H.; Ganapathi, M.K.; Silberman, S.R.; Aylward, J.H.; Lee, E.Y.C. Isolation and characterization of a high molecular weight protein phosphatase from rabbit skeletal muscle (1984), J. Biol. Chem., 259, 7510-7518.
[Klee 1985] Klee, C.B.; Krinks, M.H.; Manalan, A.S.; Draetta, G.F.; Newton, D.L. Control of calcineurin protein phosphatase activity (1985), Adv. Protein Phosphatases, 1, 135-146.
[Pallen 1985] Pallen, C.J.; Sharma, R.K.; Matsui, H.M.; Wang, J.H. Substrate specificity and metal activation of calcineurin (1985), Adv. Protein Phosphatases, 1, 147-162.
[Blumenthal 1985] Blumenthal, D.K.; Chan, C.P.; Takio, K.; Gallis, B.; Hansen, R.S.; Krebs, E.G. Substrate specificity of calmodulin-dependent protein phosphatases (1985), Adv. Protein Phosphatases, 1, 163-174.
[Simonelli 1985] Simonelli, P.F.; Li, H.G. Regulation of calmodulin-dependent phosphoprotein phosphatase (calcineurin) by synergistic action of Ca(II), calmodulin, and Mg(II) or transition metal ions (1985), Adv. Protein Phosphatases, 1, 175-190.
[Takeda 1985] Takeda, M.; Usui, H.; Imazu, M.; Imanoka, T.; Kinohara, N.; Tsukamoto, H.; Maeta, K. The interaction and function of subunits in protein phosphatase 2A from pig heart and human erythrocyte (1985), Adv. Protein Phosphatases, 1, 215-233.
[Hardesty 1985] Hardesty, B.; Kramer, G.; Kudlicki, W.; Chen, S.C.; Rose, D.; Zardeneta, G.; Fullilove, S. Heme-controlled eIF-2alpha kinase and protein phosphatase in reticulocytes: interaction with components of the membrane skeleton (1985), Adv. Protein Phosphatases, 1, 235-257.
[Schlender 1985] Schlender, K.K.; Wilson, S.E.; Thysseril, T.J.; Mellgren, R.L. Characterization of polycation-stimulated phosphoprotein phosphatase (1985), Adv. Protein Phosphatases, 1, 311-326.
[Di Salvo 1985] Di Salvo, J.; Gifford, D.; Kokkinakis, A. Properties and function of a bovine aortic polycation-modulated protein phosphatase (1985), Adv. Protein Phosphatases, 1, 327-345.
[Pato 1985] Pato, M.D. Properties of the smooth muscle phosphatase from turkey gizzard (1985), Adv. Protein Phosphatases, 1, 367-382.
[Hegardt 1986] Hegardt, F.G. Regulation of rat liver HMG-CoA reductase by reductase kinase and the cytosolic and microsomal protein phosphatases (1986), Adv. Protein Phosphatases, 3, 1-30.
[Gergely 1986] Gergely, P.; Erdody, F.; Bot, Y. Purification and regulation of protein phosphatases in latent and active forms (1986), Adv. Protein Phosphatases, 3, 49-72.
[Thoen 1986] Thoen, C.; van Hove, L.; Stegers, H. The function of phosphorylation-dephosphorylation in messenger ribonucleoprotein translation (1986), Adv. Protein Phosphatases, 3, 121-150.
[Miyamoto 1986] Miyamoto, E.; Goto, S.; Yamamoto, H.; Fukuyama, K.; Matsukado, Y. Endogenous substrates and distribution of calcineurin in rat brain (1986), Adv. Protein Phosphatases, 3, 187-200.
[Witters 1986] Witters, L.A. Protein kinases and phosphatases active on acetyl-CoA carboxylase (1986), Adv. Protein Phosphatases, 3, 201-224.
[Thampy 1986] Thampy, K.G.; Wakil, S.J. The role of protein phosphorylation in the regulation of acetyl-CoA carboxylase (1986), Adv. Protein Phosphatases, 3, 257-270.
[Mumby 1986] Mumby, M. The structure and function of cardiac protein phosphatases (1986), Adv. Protein Phosphatases, 3, 301-326.
[Pinna 1986] Pinna, L.A.; Agostinis, P.; Ferrari, S. Selectivity of protein kinases and protein phosphatases: a comparative analysis (1986), Adv. Protein Phosphatases, 3, 327-368.
[Mieskes 1986] Mieskes, G.; Thiel, G.; S๖ling, H.D. Protein phosphatases of the guinea pig parotid gland (1986), Adv. Protein Phosphatases, 3, 383-404.
[Reed 1987] Reed, L.J.; Damuni, Z. Mitochondrial protein phosphatases (1987), Adv. Protein Phosphatases, 4, 59-76.
[Damuni 1987a] Damuni, Z.; Reed, L.J. Purification and characterization of a divalent cation-independent, spermine-stimulated protein phosphatase from bovine kidney mitochondria (1987), J. Biol. Chem., 262, 5133-5138.
[Martin 1987] Martin, B.L.; Graves, D.J. The chemical mechanism of calcineurin: A model for phosphotyrosyl protein phosphatases (1987), Adv. Protein Phosphatases, 4, 95-125.
[Holzer 1987] Holzer, H. Phosphoprotein phosphohydrolase from yeast (1987), Adv. Protein Phosphatases, 4, 153-164.
[Kramer 1987] Kramer, G.; Chen, S.C.; Wollny, E.; Hardesty, B. Characterization of a high molecular weight phosphatase from rabbit reticulocytes (1987), Adv. Protein Phosphatases, 4, 269-292.
[Stone 1987a] Stone, S.R.; Hofsteenge, J.; Hemmings, B.A. The primary structure of the catalytic subunit of phosphatase 2A as determined by molecular cloning: conservation of sequence between species and existence of isotypes (1987), Adv. Protein Phosphatases, 4, 375-389.
[Stewart 1988] Stewart, A.A.; Cohen, P. Protein phosphatase-2B from rabbit skeletal muscle: a Ca2+-dependent, calmodulin-stimulated enzyme (1988), Methods Enzymol., 159, 409-416.
[Cohen 1988] Cohen, P.; Alemany, S.; Hemmings, B.A.; Resink, T.J.; Stralfors, P.; Tung, H.Y.L. Protein phosphatase-1 and protein phosphatase-2A from rabbit skeletal muscle (1988), Methods Enzymol., 159, 390-408.
[DeGuzman 1988] DeGuzman, A.; Lee, E.Y.C. Preparation of low-molecular-weight forms of rabbit muscle protein phosphatase (1988), Methods Enzymol., 159, 356-368.
[Usui 1988] Usui, H.; Imazu, M.; Maeta, K.; Tsukamoto, H.; Azuma, K.; Takeda, M. Three distinct forms of type 2A protein phosphatase in human erythrocyte cytosol (1988), J. Biol. Chem., 263, 3752-3761.
[Waelkens 1987a] Waelkens, E.; Goris, P.A.; Merlevede, W. The polycation-stimulated protein phosphatases: regulation and specificity (1987), Adv. Enzyme Regul., 26, 241-270.
[Stone 1987b] Stone, S.R.; Hofsteenge, J.; Hemmings, B.A. Molecular cloning of cDNAs encoding two isoforms of the catalytic subunit of protein phosphatase 2A (1987), Biochemistry, 26, 7215-7220.
[Green 1987] Green, D.D.; Yang, S.; Mumby, M.C. Molecular cloning and sequence analysis of the catalytic subunit of bovine type 2A protein phosphatase (1987), Proc. Natl. Acad. Sci. USA, 84, 4880-4884.
[Merat 1987] Merat, D.L.; Cheung, W.Y. Calmodulin-dependent protein phosphatase: isolation of subunits and reconstitution to holoenzyme (1987), Methods Enzymol., 139, 79-87.
[Waelkens 1987b] Waelkens, E.; Goris, J.; Merlevede, W Purification and properties of polycation-stimulated phosphorylase phosphatases from rabbit skeletal muscle (1987), J. Biol. Chem., 262, 1049-1059.
[Mieskes 1987] Mieskes, G.; S๖ling, H.D. Protein phosphatases of the guinea-pig parotid gland (1987), Eur. J. Biochem., 167, 377-382.
[Orgad 1987] Orgad, S.; Dudai, Y.; Cohen, P. The protein phosphatases of Drosophila melanogaster and their inhibitors (1987), Eur. J. Biochem., 164, 31-38.
[Tung 1985] Tung, H.Y.L.; Alemany, S.; Cohen, P. The protein phosphatases involved in cellular regulation. 2. Purification, subunit structure and properties of protein phosphatases-2A0, 2A1, and 2A2 from rabbit skeletal muscle (1985), Eur. J. Biochem., 148, 253-263.
[Kanayama 1985] Kanayama, K.; Wada, K.; Negami, A.; Yamamura, H.; Tanabe, T. Purification of protein phosphatase from hen oviduct (1985), FEBS Lett., 184, 78-81.
[Shenolikar 1984] Shenolikar, S.; Ingebritsen, T.S. Protein (serine and threonine) phosphate phosphatases (1984), Methods Enzymol., 107, 102-129.
[Hardie 1984] Hardie, D.G.; Cohen, P. Phosphoprotein phosphatases. Phosphoprotein phosphohydrolase, EC 3.1.3.16 (1984), Methods Enzym. Anal. , 3rd Ed. (Bergmeyer, H. U. , ed. ), 4, 120-126.
[Seigelchifer 1984] Seigelchifer, M.A.; Passeron, S. The separation and properties of two phosphoprotein phosphatases from the dimorphic fungus Mucor rouxii (1984), Arch. Biochem. Biophys., 229, 403-413.
[Tamura 1980a] Tamura, S.; Tsuiki, S. Purification and subunit structure of rat-liver phosphoprotein phosphatase, whose molecular weight is 260000 by gel filtration (phosphatase IB) (1980), Eur. J. Biochem., 111, 217-224.
[Tamura 1980b] Tamura, S.; Kikuchi, H.; Kikuchi, K.; Hiraga, A.; Tsuiki, S. Purification and subunit structure of a high-molecular-weight phosphoprotein phosphatase (phosphatase II) from rat liver (1980), Eur. J. Biochem., 104, 347-355.
[Mumby 1980] Mumby, M.; Traugh, J.A. Multiple forms of phosphoprotein phosphatase from rabbit reticulocytes (1980), Biochim. Biophys. Acta, 611, 342-350.
[Imaoka 1978] Imaoka, T.; Imazu, M.; Ishida, N.; Takeda, M. Comparison of two forms of pig heart phosphoprotein phosphatase (1978), Biochim. Biophys. Acta, 523, 109-120.
[Titanji 1977] Titanji, V.P.K. Purification and properties of a phosphoprotein phosphatase from rat liver (1977), Biochim. Biophys. Acta, 481, 140-151.
[Cohen 1978] Cohen, P. The role of cyclic-AMP-dependent protein kinase in the regulation of glycogen metabolism in mammalian skeletal muscle (1978), Curr. Top. Cell. Regul., 14, 117-196.
[Ingebritsen 1983a] Ingebritsen, T.S.; Cohen, P. Protein phosphatases: properties and role in cellular regulation (1983), Science, 221, 331-338.
[Chernoff 1984] Chernoff, J.; Seels, M.A.; Li, H.C. Characterization of phosphotyrosyl-protein phosphatase activity associated with calcineurin (1984), Biochem. Biophys. Res. Commun., 121, 141-148.
[Begum 1991] Begum, N.; Sussman, E.; Draznin, B. Differential effects of diabetes on adipocyte and liver phosphotyrosine and phosphosereine phosphatase activities (1991), Diabetes, 40, 1620-1629.
[Ingebritsen 1983b] Ingebritsen, T.S.; Stewart, A.A.; Cohen, P. The protein phosphatases involved in cellular regulation. 6. Measurement of type-1 and type-2 protein phosphatases in extracts of mammalian tissues. An assessment of their physiological roles (1983), Eur. J. Biochem., 132, 297-307.
[Wollny 1984] Wollny, E.; Watkins, K.; Kramer, G.; Hardesty, B. Purification to homogeneity and partial characterization of a 56,000-dalton protein phosphatase from rabbit reticulocytes (1984), J. Biol. Chem., 259, 2484-2492.
[Imaoka 1983] Imaoka, T.; Imazu, M.; Usui, H.; Kinohara, N.; Takeda, M. Resolution and reassociation of three distinct components from pig heart phosphoprotein phosphatase (1983), J. Biol. Chem., 258, 1526-1535.
[Damuni 1987b] Damuni, Z.; Reed, L.J. Purification and properties of the catalytic subunit of the branched-chain alpha-keto acid dehydrogenase phosphatase from bovine kidney mitochondria (1987), J. Biol. Chem., 262, 5129-5132.
[King 1984] King, M.M.; Huang, C.Y. The calmodulin-dependent activation and deactivation of the phosphoprotein phosphatase, calcineurin, and the effect of nucleotides, pyrophosphate, and divalent metal ions. Identification of calcineurin as a Zn and Fe metalloenzyme (1984), J. Biol. Chem., 259, 8847-8856.
[Li 1982] Li, H.C. Phosphoprotein phosphatases (1982), Curr. Top. Cell. Regul., 21, 129-174.
[Ingebritsen 1983c] Ingebritsen, T.S.; Foulkes, J.G.; Cohen, P. The protein phosphatases involved in cellular regulation 2. Glycogen metabolism (1983), Eur. J. Biochem., 132, 263-274.
[Honkanen 1991] Honkanen, R.E.; Zwiller, J.; Daily, S.L.; Khatra, B.S.; Dukelow, M.; Boynton, A.L. Identification, purification, and characterization of a novel serine/threonine protein phosphatase from bovine brain (1991), J. Biol. Chem., 266, 6614-6619.
[Kamibayashi 1992] Kamibayashi, C.; Lickteig, R.L.; Estes, R.; Walter, G.; Mumby, M.C. Expression of a subunit of protein phosphatase 2A and characterization of its interaction with the catalytic and regulatory subunits (1992), J. Biol. Chem., 267, 21864-21872.
[Zhou 1993] Zhou, S.; Clemens, J.C.; Hakes, D.J.; Barford, D.; Dixon, J.E. Expression, purification, crystallization, and biochemical characterization of a recombinant protein phosphatase (1993), J. Biol. Chem., 268, 17754-17761.
[Barik 1993] Barik, S. Expression and biochemical properties of a protein serine/threonine phosphatase encoded by bacteriophage lambda (1993), Proc. Natl. Acad. Sci. USA, 90, 10633-10637.
[Haddy 1994] Haddy, A.; Rusnak, F. Overexpression and characterization of a recombinant form of rat calcineurin A (1994), Biochem. Biophys. Res. Commun., 200, 1221-1229.
[Nishimura 1995] Nishimura, M.; Uyeda, K. Purification and characterization of a novel xylulose 5-phosphate-activated protein phosphatase catalyzing dephosphorylation of fructose-6-phosphate,2-kinase:fructose-2,6-bisphosphatase (1995), J. Biol. Chem., 270, 26341-26346.
[Szöör 1995] Szöör, B.; Feher, Z.; Bako, E.; Erdödi, F.; Szabo, G.; Gergely, P.; Dombradi, V. Isolation and characterization of the catalytic subunit of protein phosphatase 2A from Neurospora crassa (1995), Comp. Biochem. Physiol. B, 112, 515-522.
[Yokoyama 1996] Yokoyama, N.; Kobayashi, T.; Tamura, S.; Sugiya, H. Purification and characterization of protein phosphatase 2C in rat parotid acinar cells: two forms of Mg2+-avtivated histone phosphatase and phosphorylation by cAMP-dependent protein kinase (1996), Arch. Biochem. Biophys., 331, 1-8.
[Marley 1996] Marley, A.E.; Sullivan, J.E.; Carling, D.; Abbott, W.M.; Smith, G.J.; Taylor, I.W.F.; Carey, F.; Beri, R.K. Biochemical characterization and deletion analysis of recombinant human protein phosphatase 2C (1996), Biochem. J., 320, 801-806.
[Roberts 1997] Roberts, H.C.; Sternberg, J.M.; Chappell, L.H. Characterization of calcineurin from Hymenolepis microstoma and H. diminuta and its interaction with cyclosporin A (1997), Parasitology, 114, 279-283.
[Turowski 1997] Turowski, P.; Favre, B.; Campbell, K.S.; Lamb, N.J.C.; Hemmings, B.A. Modulation of the enzymatic properties of protein phosphatase 2A catalytic subunit by the recombinant 65-kDa regulatory subunit PR65alpha (1997), Eur. J. Biochem., 248, 200-208.
[Nagase 1997] Nagase, T.; Murakami, T.; Nozaki, H.; Inoue, R.; Nishito, Y.; Tanabe, O.; Usui, H.; Takeda, M. Tissue and subcellular distributions, and characterization of rat brain protein phosphatase 2A containing a 72-kDa delta/B subunit (1997), J. Biochem., 122, 178-187.
[Oh 1997] Oh, J.S.; Hwang, I.S.; Choi, M.U. Purification and characterization of protein phosphatase 2C from rat liver (1997), J. Biochem. Mol. Biol., 30, 222-228.
[Sayed 1997] Sayed, S.B.; Whitehouse, B.J.; Jones, P.M. Phosphoserine/threonine phosphatases in the rat adrenal cortex: a role in the control of steroidogenesis? (1997), J. Endocrinol., 154, 449-458.
[Hellstern 1997] Hellstern, S.; Dammann, H.; Husain, Q.; Mutzel, R. Overexpression, purification and characterization of Dictyostelium calcineurin A (1997), Res. Microbiol., 148, 335-343.
[Jolivet 1998] Jolivet, P.; Queiroz-Claret, C.; Bergeron, E.; Meunier, J.C. Characterization of an exocellular protein phosphatase with dual specificity from the yeast Yarrowia lipolytica (1998), Int. J. Biochem. Cell Biol., 30, 783-796.
[Mukhopadhyay 1999] Mukhopadhyay, S.; Kapatral, V.; Xu, W.; Chakrabarty, A.M. Characterization of a Hankๆs type serine/threonine kinase and serine/threonine phosphoprotein phosphatase in Pseudomonas aeruginosa (1999), J. Bacteriol., 181, 6615-6622.
[Klumpp 1998] Klumpp, S.; Selke, D.; Fischer, D.; Baumann, A.; Muller, F.; Thanos, S. Protein phosphatase type-2C isozymes present in vertebrate retinae: purification, characterization, and localization in photoreceptors (1998), J. Neurosci. Res., 51, 328-338.
[Huang 1998] Huang, X.; Honkanen, R.E. Molecular cloning, expression, and characterization of a novel human serine/threonine protein phosphatase PP7, that is homologous to Drosophila retinal degeneration C gene product (rdgC) (1998), J. Biol. Chem., 273, 1462-1468.
[Hanlon 1998] Hanlon, N.; Barford, D. Purification and crystallization of the CDL-associated protein phosphatase KAP expressed in Escherichia coli (1998), Protein Sci., 7, 508-511.
[Kutuzov 1998] Kutuzov, M.A.; Evans, D.E.; Andreeva, A.V. Expression and characterization of PP7, a novel plant protein Ser/Thr phosphatase distantly related to RdgC/PPEF and PP5 (1998), FEBS Lett., 440, 147-152.
[Das 1996] Das, A.K.; Helps, N.R.; Cohen, P.T.; Barford, D. Crystal structure of the protein serine/threonine phosphatase 2C at 2.0 A resolution (1996), EMBO J., 15, 6798-6809.
[Barford 1994] Barford, D.; Keller, J.C.; Flint, A.J.; Tonks, N.K. Purification and crystallization of the catalytic domain of human protein tyrosine phosphatase 1B expressed in Escherichia coli (1994), J. Mol. Biol., 239, 726-730.
[Fan 1996] Fan, G.Y.; Maldonado, F.; Zhang, Y.; Kincaid, R.; Ellisman, M.H.; Gastinel, L.N. In vivo calcineurin crystals formed using the baculovirus expression system (1996), Microsc. Res. Tech., 34, 77-86.
[Szoor 2001] Szoor, B.; Gross, S.; Alphey, L. Biochemical characterization of recombinant Drosophila type 1 serine/threonine protein phosphatase (PP1c) produced in Pichia pastoris (2001), Arch. Biochem. Biophys., 396, 213-218.
[Zhao 2000] Zhao, R.; Qi, Y.; Zhao, Z.J. FYVE-DSP1, a dual-specificity protein phosphatase containing an FYVE domain (2000), Biochem. Biophys. Res. Commun., 270, 222-229.
[Janssens 2001] Janssens, V.; Goris, J. Protein phosphatase 2A: a highly regulated family of serine/threonine phosphatases implicated in cell growth and signaling (2001), Biochem. J., 353, 417-439.
[Myles 2001] Myles, T.; Schmidt, K.; Evans, D.R.H.; Cron, P.; Hemmings, B.A. Active-site mutations impairing the catalytic function of the catalytic subunit of human protein phosphatase 2A permit baculovirus-mediated overexpression in insect cells (2001), Biochem. J., 357, 225-232.
[Zhou 2003] Zhou, J.; Pham, H.T.; Ruediger, R.; Walter, G. Characterization of the Aalpha and Abeta subunit isoforms of protein phosphatase 2A: differences in expression, subunit interaction, and evolution (2003), Biochem. J., 369, 387-398.
[Price 2000] Price, N.E.; Mumby, M.C. Effects of regulatory subunits on the kinetics of protein phosphatase 2A (2000), Biochemistry, 39, 11312-11318.
[White 2001] White, D.J.; Reiter, N.J.; Sikkink, R.A.; Yu, L.; Rusnak, F. Identification of the high affinity Mn2+ binding site of Bacteriophage l phosphoprotein phosphatase: effects of metal ligand mutations on electron paramagnetic resonance spectra and phosphatase activities (2001), Biochemistry, 40, 8918-8929.
[Awotunde 2000] Awotunde, O.S.; Sugajska, E.; Zolnierowicz, S.; Muszynska, G. Characterisation of two protein phosphatase 2A holoenzymes from maize seedlings (2000), Biochim. Biophys. Acta, 1480, 65-76.
[Stubbs 2001] Stubbs, M.D.; Tran, H.T.; Atwell, A.J.; Smith, C.S.; Olson, D.; Moorhead, G.B. Purification and properties of Arabidopsis thaliana type 1 protein phosphatase (PP1) (2001), Biochim. Biophys. Acta, 1550, 52-63.
[Jeong 2003] Jeong, J.Y.; Johns, J.; Sinclair, C.; Park, J.M.; Rossie, S. Characterization of Saccharomyces cerevisiae protein Ser/Thr phosphatase T1 and comparison to its mammalian homolog PP5 (2003), BMC Cell Biol., 4, 3.
[Tolstykh 2000] Tolstykh, T.; Lee, J.; Vafai, S.; Stock, J.B. Carboxyl methylation regulates phosphoprotein phosphatase 2A by controlling the association of regulatory B subunits (2000), EMBO J., 19, 5682-5691.
[Swiatek 2000] Swiatek, W.; Sugajska, E.; Lankiewicz, L.; Hemmings, B.A.; Zolnierowicz, S. Biochemical characterization of recombinant subunits of type 2A protein phosphatase overexpressed in Pichia pastoris (2000), Eur. J. Biochem., 267, 5209-5216.
[Zabrocki 2002] Zabrocki, P.; Swiatek, W.; Sugajska, E.; Thevelein, J.M.; Wera, S.; Zolnierowicz, S. The Saccharomyces cerevisiae type 2A protein phosphatase Pph22p is biochemically different from mammalian PP2A (2002), Eur. J. Biochem., 269, 3372-3382.
[Stevens 2003] Stevens, I.; Janssens, V.; Martens, E.; Dilworth, S.; Goris, J.; Van Hoof, C. Identification and characterization of B"-subunits of protein phosphatase 2 A in Xenopus laevis oocytes and adult tissues (2003), Eur. J. Biochem., 270, 376-387.
[Chaudhuri 2001] Chaudhuri, M. Cloning and characterization of a novel serine/threonine protein phosphatase type 5 from Trypanosoma brucei (2001), Gene, 266, 1-13.
[Pilecki 2000] Pilecki, M.; Grzyb, A.; Zien, P.; Sekula, O.; Szyszka, R. Yeast protein phosphatase active with acidic ribosomal proteins (2000), J. Basic Microbiol., 40, 251-260.
[Nakai 1974] Nakai, C.; Thomas, J.A. Properties of a phosphoprotein phosphatase from bovine heart with activity on glycogen synthase, phosphorylase, and histone (1974), J. Biol. Chem., 249, 6459-6467.
[Johnson 2000] Johnson, T.R.; Biggs, J.R.; Winbourn, S.E.; Kraft, A.S. Regulation of dual-specificity phosphatases M3/6 and hVH5 by phorbol esters. Analysis of a delta-like domain (2000), J. Biol. Chem., 275, 31755-31762.
[Douglas 2001] Douglas, P.; Moorhead, G.B.G.; Ye, R.; Lees-Miller, S.P. Protein phosphatases regulate DNA-dependent protein kinase activity (2001), J. Biol. Chem., 276, 18992-18998.
[Ramulu 2001] Ramulu, P.; Nathans, J. Cellular and subcellular localization, N-terminal acylation, and calcium binding of Caenorhabditis elegans protein phosphatase with EF-hands (2001), J. Biol. Chem., 276, 25127-25135.
[Peters 2002] Peters, M.A.; Jackson, D.C.; Crabb, B.S.; Browning, G.F. Chicken anemia virus VP2 is a novel dual specificity protein phosphatase (2002), J. Biol. Chem., 277, 39566-39573.
[Takezawa 2003] Takezawa, D. Characterization of a novel plant PP2C-like protein Ser/Thr phosphatase as a calmodulin-binding protein (2003), J. Biol. Chem., 278, 38076-38083.
[Hallaway 2000] Hallaway, B.J.; O'Kane, D.J. Chemiluminescence assay of serum alkaline phosphatase and phosphoprotein phosphatases (2000), Methods Enzymol., 305, 391-401.
[Lindenthal 2002] Lindenthal, C.; Klinkert, M.Q. Identification and biochemical characterisation of a protein phosphatase 5 homologue from Plasmodium falciparum (2002), Mol. Biochem. Parasitol., 120, 257-268.
[Gentry 2002] Gentry, M.S.; Hallberg, R.L. Localization of Saccharomyces cerevisiae protein phosphatase 2A subunits throughout mitotic cell cycle (2002), Mol. Biol. Cell, 13, 3477-3492.
[Cheng 2001] Cheng, L.Y.; Wang, J.Z.; Gong, C.X.; Pei, J.J.; Zaidi, T.; Grundke-Iqbal, I.; Iqbal, K. Multiple forms of phosphatase from human brain: isolation and partial characterization of affi-gel blue nonbinding phosphatase activities (2001), Neurochem. Res., 26, 425-438.
[Dong 2001] Dong, L.; Ermolova, N.V.; Chollet, R. Partial purification and biochemical characterization of a heteromeric protein phosphatase 2A holoenzyme from maize (Zea mays L.) leaves that dephosphorylates C4 phosophoenolpyruvate carboxylase (2001), Planta, 213, 379-389.
[Kloeker 2003] Kloeker, S.; Reed, R.; McConnell, J.L.; Chang, D.; Tran, K.; Westphal, R.S.; Law, B.K.; Colbran, R.J.; Kamoun, M.; Campbell, K.S.; Wadzinski, B.E. Parallel purification of three catalytic subunits of the protein serine/threonine phosphatase 2A family (PP2A(C), PP4(C), and PP6(C)) and analysis of the interaction of PP2A(C) with alpha4 protein (2003), Protein Expr. Purif., 31, 19-33.
[Cohen 2004] Cohen, P.T.W Overview of protein serine/threonine phosphatases (2004), Topics in Current Genetics (Arino, J. , Alexander, D. R. Eds. ) Springer, 5, 1-20.
[Chinkers 2004] Chinkers, M. PP5: the TPR phosphatase (2004), Topics in Current Genetics (Arino, J. , Alexander, D. R. Eds. ) Springer, 5, 107-130.
[Hilioti 2004] Hilioti, Z.; Cunningham, K.W. Calcineurin: roles of the Ca2+/calmodulin-dependent protein phosphatase in diverse eukaryotes (2004), Topics in Current Genetics (Arino, J. , Alexander, D. R. Eds. ) Springer, 5, 73-90.
[Shankar 1995] Shankar, S.; Kavanaugh-Black, A.; Kamath, S.; Chakrabarty, A.M. Characterization of a phosphoprotein phosphatase for the phosphorylated form of nucleoside-diphosphate kinase from Pseudomonas aeruginosa (1995), J. Biol. Chem., 270, 28246-28250.
[Zeke 2005] Zeke, T.; Morrice, N.; Vazquez-Martin, C.; Cohen, P.T. Human protein phosphatase 5 dissociates from heat-shock proteins and is proteolytically activated in response to arachidonic acid and the microtubule-depolymerizing drug nocodazole (2005), Biochem. J., 385, 45-56.
[Plummer 2005] Plummer, G.; Perreault, K.R.; Holmes, C.F.; Posse De Chaves, E.I. Activation of serine/threonine protein phosphatase-1 is required for ceramide-induced survival of sympathetic neurons (2005), Biochem. J., 385, 685-693.
[Inostroza 2005] Inostroza, J.; Saenz, L.; Calaf, G.; Cabello, G.; Parra, E. Role of the phosphatase PP4 in the activation of JNK-1 in prostate carcinoma cell lines PC-3 and LNCaP resulting in increased AP-1 and EGR-1 activity (2005), Biol. Res., 38, 163-178.
[Gallego 2005] Gallego, M.; Virshup, D.M. Protein serine/threonine phosphatases: life, death, and sleeping (2005), Curr. Opin. Cell Biol., 17, 197-202.
[Yang 2005] Yang, J.; Roe, S.M.; Cliff, M.J.; Williams, M.A.; Ladbury, J.E.; Cohen, P.T.; Barford, D. Molecular basis for TPR domain-mediated regulation of protein phosphatase 5 (2005), EMBO J., 24, 1-10.
[Haneda 2004] Haneda, M.; Kojima, E.; Nishikimi, A.; Hasegawa, T.; Nakashima, I.; Isobe, K. Protein phosphatase 1, but not protein phosphatase 2A, dephosphorylates DNA-damaging stress-induced phospho-serine 15 of p53 (2004), FEBS Lett., 567, 171-174.
[Cohen 2005] Cohen, P.T.; Philp, A.; Vazquez-Martin, C. Protein phosphatase 4 - from obscurity to vital functions (2005), FEBS Lett., 579, 3278-3286.
[Zhang 2005b] Zhang, X.; Ozawa, Y.; Lee, H.; Wen, Y.D.; Tan, T.H.; Wadzinski, B.E.; Seto, E. Histone deacetylase 3 (HDAC3) activity is regulated by interaction with protein serine/threonine phosphatase 4 (2005), Genes Dev., 19, 827-839.
[Hatori 2004] Hatori, H.; Zenkoh, T.; Kobayashi, M.; Ohtsu, Y.; Shigematsu, N.; Setoi, H.; Hino, M.; Handa, H. FR225659-binding proteins: identification as serine/threonine protein phosphatase PP1 and PP2A using high-performance affinity beads (2004), J. Antibiot., 57, 456-461.